MNXR203601: reaction in the MetaNetX namespace

Reaction: 3,3',5'-triiodo-L-thyronine (MNXM1102093) + AH2 (MNXM1105763) = iodide (MNXM1371248) + A (MNXM35) + 3,3'-diiodo-L-thyronine (MNXM732211)
Not balanced or not checked.
Compounds:
- 3,3',5'-triiodo-L-thyronine (MNXM1102093; chebi:57261), C15H12I3NO4, charge 0, SMILES [NH3+][C@@H](CC1=CC(I)=C(OC2=CC(I)=C(O)C(I)=C2)C=C1)C(=O)[O-]
- AH2 (MNXM1105763; chebi:17499), H4*, charge 0, SMILES [H][*]([H])([H])[H]
- iodide (MNXM1371248; chebi:16382), I, charge -1, SMILES [I-]
- A (MNXM35; chebi:13193), H4*, charge 0, SMILES [H][*]([H])([H])[H]
- 3,3'-diiodo-L-thyronine (MNXM732211; chebi:176514), C15H13I2NO4, charge 0, SMILES [NH3+][C@@H](CC1=CC(I)=C(OC2=CC=C(O)C(I)=C2)C=C1)C(=O)[O-]

The same reaction in each source database:
- Rhea 82575: 3,3'-diiodo-L-thyronine + iodide + A + H(+) = 3,3',5'-triiodo-L-thyronine + AH2
